EC 2.1.1.235: dTDP-3-amino-3,6-dideoxy-alpha-D-glucopyranose N,N-dimethyltransferase

Class: Transferases (EC 2.-.-.-) > Transferring one-carbon groups (EC 2.1.-.-) > Methyltransferases (EC 2.1.1.-)
Reaction catalysed:
- dTDP-3-amino-3,6-dideoxy-alpha-D-glucose + 2 S-adenosyl-L-methionine = dTDP-alpha-D-mycaminose + 2 S-adenosyl-L-homocysteine + 2 H(+)
Rhea reactions: dTDP-3-amino-3,6-dideoxy-alpha-D-glucose + 2 S-adenosyl-L-methionine = dTDP-alpha-D-mycaminose + 2 S-adenosyl-L-homocysteine + 2 H(+) (RHEA:31671)
Comments:
- The enzyme is involved in the biosynthesis of mycaminose, an essential structural component of the macrolide antibiotic tylosin, which is produced by the bacterium Streptomyces fradiae.
Pathways recorded on its proteins:
- Antibiotic biosynthesis; tylosin biosynthesis (1)

Swiss-Prot proteins (1 in 1 organisms):
- Streptomyces fradiae (Streptomyces roseoflavus): tylM1 (P95748)
